QKI shuttle m7G-modified mRNAs into cytoplasmic stress granules (Human).
GO-CAM causal activity model. Organism: Homo sapiens.
Gene products: G3BP1, METTL1, QKI

Activities:
1. internal mRNA (guanine-N7-)-methyltransferase activity, enabled by METTL1 [direct assay: PMID 37379838]
   occurs in: nucleus [PMID 15861136]
   part of: cellular response to stress (part of RNA (guanine-N7)-methylation) [PMID 37379838]
   provides input for step 2 (QKI internal N(7)-methylguanine-containing RNA reader activity) [direct assay: PMID 37379838]

2. internal N(7)-methylguanine-containing RNA reader activity, enabled by QKI [direct assay: PMID 37379838]
   occurs in: nucleus [PMID 37379838]
   part of: mRNA transport (part of intracellular mRNA localization) [PMID 37379838]
   directly positively regulates (+) step 3 (G3BP1 molecular condensate scaffold activity) [direct assay: PMID 37379838]

3. molecular condensate scaffold activity, enabled by G3BP1 [direct assay: PMID 32302570, PMID 32302571]
   occurs in: cytoplasmic stress granule [PMID 32302570, PMID 32302571]
   part of: cytoplasmic stress granule assembly [PMID 32302570, PMID 32302571]